# caps
Organism: Drosophila melanogaster

Receptors in cell-cell communication lists:
caps: listed by FlyPhoneDB2; other; high rank; annotation